Curated chemical-gene interactions, Comparative Toxicogenomics Database
Organism: Homo sapiens

The compound results in increased expression of mRNA:
- ARHGAP29, ATP5MC3, ATXN3, CAPZB, CASP4, CCZ1, CDH1, CDH17, CES2, CLTB, COX6C, CTNND2, CYC1, CYP51A1, DYNC1I1, ENO2, FGF2, FOSL1, GAD1, GAP43, GJB2, GNAO1, GNB1, GPM6A, GPM6B, GSN, HIF1A, IRF9, KCNJ6, LDB2, MAP1B, MAP2K1, MAPK10, MAPK3, MDH1, NEFL, NEFM, NSF, PCSK2, PLP1, PLPP2, PPP1CA, PPP2CA, PPP2CB, PRKCB, PTK2, PTN, PTPRA, RPSA, SEPTIN4, SGCB, SOD1, SSR4, TAGLN3, TUBA3C, TUBA4A, UCHL1, YWHAH (PMID 12629581)

The compound results in decreased expression of mRNA:
- PAX8, PFN1, SLC10A1, ST3GAL6, TFAP4, UBE2I (PMID 12629581)

The compound results in increased expression of protein:
- CXCL8, IL5, IL6 (PMID 12947150)

The compound results in increased activity of protein:
- ACE (PMID 10372843)

The compound results in increased secretion of protein:
- POMC (PMID 10780258)

Interactions in context:
- Dexamethasone inhibits the reaction [the compound results in increased secretion of POMC protein] (PMID 10780258)

Effects on cell and tissue processes:
- the compound results in increased vasoconstriction, in Aorta (PMID 17044582)

Compound: Crack Cocaine (MeSH D016578)
